Gluconeogenesis in Deinococcus deserti (strain DSM 17065 / CIP 109153 / LMG 22923 / VCD115)

Class: Carbohydrate biosynthesis

Member: Glucose-6-phosphate isomerase, gene pgi (Deide_17080), UniProt C1CWW2, EC 5.3.1.9
  alpha-D-glucose 6-phosphate = beta-D-fructose 6-phosphate [RHEA:11816]
  Location: Cytoplasm
  Function: Catalyzes the reversible isomerization of glucose-6-phosphate to fructose-6-phosphate.
  Evidence for the pathway: by sequence model
